A biosynthetic gene cluster
Organism: Nostoc sp. 'Peltigera membranacea cyanobiont' (NCBI taxon 414689)
Biosynthetic class: PKS, Type I; NRPS, Type I
Locus: GQ979609.2. Evidence linking the locus to the compound: Gene expression correlated with compound production
Annotation: completeness complete, quality questionable.

Genes, in cluster order
- nspA (ADA69237.1): trans-AT polyketide synthase. predicted role: biosynthetic; domain order GNAT - ACP - PKS_KS(Hybrid-KS) - Trans-AT_docking - PKS_KR - cMT - PP-binding - PKS_KS(Trans-AT-KS) - Trans-AT_docking - ECH - ACP_beta - ACP_beta - PKS_KS(Trans-AT-KS) - Trans-AT_docking - PKS_KR - PKS_PP - PP-binding
- nspB (ADA69238.1): flavin-dependent oxygenase. predicted role: other
- nspC (ADA69239.2): trans-AT hybrid polyketide synthase-NRPS. predicted role: biosynthetic; domain order PKS_KS(Trans-AT-KS) - Trans-AT_docking - PP-binding - Condensation_LCL - AMP-binding - PCP - PKS_KS(Trans-AT-KS) - Trans-AT_docking - PKS_DH2 - PKS_KR - cMT - PKS_PP - PKS_KS(Trans-AT-KS) - PKS_DHt - PKS_DH2 - ACP - PKS_KS(Trans-AT-KS) - Trans-AT_docking - PKS_KR - cMT - PKS_PP - PKS_KS(Trans-AT-KS) - Trans-AT_docking - ACP - Condensation_LCL - AMP-binding - PCP
- nspD (ADA69241.1): cis-AT polyketide synthase. predicted role: biosynthetic; domain order PKS_KS(Hybrid-KS) - PKS_AT - PKS_KR - PKS_ER - PCP - Thioesterase
- nspE (ADA69242.1): MatE efflux transporter. predicted role: transport
- nspF (ADA69243.1): O-methyltransferase. predicted role: biosynthetic, additional; domain order oMT
- nspG (ADA71314.1): acyl carrier protein. predicted role: biosynthetic, additional; domain order PP-binding
- nspH (ADA69244.1): beta-ketoacyl synthase. predicted role: biosynthetic; domain order PKS_KS(Enediyne-KS)
- nspI (ADA69245.1): hydroxymethylglutaryl-CoA synthase. predicted role: biosynthetic; domains Chal_sti_synt_N
- nspJ (ADA69246.1): enoyl-CoA hydratase. predicted role: biosynthetic, additional; domain order ECH
- nspK (ADA69247.1): Acyl transferase. predicted role: biosynthetic; domain order PKS_AT
- nspL (ADA69248.1): cytochrome p450. predicted role: biosynthetic, additional; domains p450
- nspM (ADA69249.1): asparagine synthase. predicted role: biosynthetic, additional; domains GATase_7, Asn_synthase

Assembly line
Module 0 on nspA (PKS modular starter): acyltransferase - ACP
Module 1 on nspA (PKS trans at): ketosynthase - ketoreductase - methyltransferase - ACP
Module 2 on nspA (PKS trans at): ketosynthase - ACP - ACP
Module 3 on nspA (PKS trans at): ketosynthase - ketoreductase - ACP - ACP
Module 4 on nspC (PKS trans at): ketosynthase - ACP
Module 5 on nspC (NRPS type1): condensation (LCL) - adenylation selecting glycine [Sequence-based prediction]
Module 6 on nspC (PKS trans at): ketosynthase - dehydratase - ketoreductase - methyltransferase - ACP
Module 7 on nspC (PKS trans at): ketosynthase - dehydratase - ACP
Module 8 on nspC (PKS trans at): ketosynthase - ketoreductase - methyltransferase - ACP
Module 9 on nspC (PKS trans at): ketosynthase - ACP
Module 10 on nspC (NRPS type1): condensation (LCL) - adenylation selecting proline [Sequence-based prediction]
Module 11 on nspD (PKS modular): ketosynthase - acyltransferase - ketoreductase - enoylreductase - thioesterase - ACP

Operon: nspB, nspA, nspD, nspC

References: PMID 23898213, doi:10.1073/pnas.1305867110

This cluster makes Nosperin (MIBiG BGC0001071).

Compounds
- Nosperin: C26H43N3O9, 541.2999 Da; SMILES C[C@@H]1[C@H](C)C(C[C@@]([C@H](O)C(N/C=C/C(CO)[C@@H](O)C(C)C(N2CCC[C@H]2[C@H](O)CC(N)=O)=O)=O)(OC)O1)=C; structure evidence: MS/MS [doi:10.1073/pnas.1305867110]; database ids npatlas:NPA020215, pubchem:132578381